MNXR206304: reaction in the MetaNetX namespace

Reaction: R total 2 position (MNXM1563867) + 1-arachidonoyl-sn-glycero-3-phosphoethanolamine (MNXM32717) = 1,2-distearoylphosphatidylethanolamine (MNXM733922) + H2O (WATER)
Not balanced or not checked.
Compounds:
- R total 2 position (MNXM1563867; vmhM:Rtotal2), CO2*, charge -1, SMILES [*]C(=O)[O-]
- 1-arachidonoyl-sn-glycero-3-phosphoethanolamine (MNXM32717; chebi:64395), C25H44NO7P, charge 0, SMILES CCCCC/C=C\C/C=C\C/C=C\C/C=C\CCCC(=O)OC[C@@H](O)COP(=O)(O)OCCN
- 1,2-distearoylphosphatidylethanolamine (MNXM733922; chebi:47764), C41H82NO8P, charge 0, SMILES CCCCCCCCCCCCCCCCCC(=O)OCC(COP(=O)(O)OCCN)OC(=O)CCCCCCCCCCCCCCCCC
- H2O (WATER; mnx:WATER), H2O, charge 0, SMILES [H]O[H]

The same reaction in each source database:
- VMH PEAR_HSPLA2: Water + phosphatidylethanolamine => h + R total 2 position + 1-Arachidonoyl-Sn-Glycero-3-Phosphoethanolamine
